Pathway: N(7)-methylguanine-tRNA biosynthesis
Organism: Oryza sativa subsp. japonica (Rice)

Class: tRNA modification

Member: tRNA (guanine-N(7)-)-methyltransferase, gene Os06g0236900, UniProt Q67V78, EC 2.1.1.33
  guanosine(46) in tRNA + S-adenosyl-L-methionine = N(7)-methylguanosine(46) in tRNA + S-adenosyl-L-homocysteine [RHEA:42708]
  Location: Nucleus
  Evidence for the pathway: by sequence model
